S-adenosyl-L-methionine biosynthesis in Caldivirga maquilingensis (strain ATCC 700844 / DSM 13496 / JCM 10307 / IC-167)

Class: Amino-acid biosynthesis

Sub-pathway: S-adenosyl-L-methionine from L-methionine
Step 1 of 1: S-adenosylmethionine synthase, gene mat (Cmaq_0865), UniProt A8MD44, EC 2.5.1.6
  L-methionine + ATP + H2O = S-adenosyl-L-methionine + phosphate + diphosphate [RHEA:21080]
  Cofactors: Mg(2+)
  Function: Catalyzes the formation of S-adenosylmethionine from methionine and ATP.
  Evidence for the pathway: by sequence model
